beta-L-Aspartylhydroxamate
KEGG compound C03124

Properties
- Formula: C4H8N2O4
- Exact mass: 148.0484
- Mol weight: 148.12

Reactions
- L-Asparagine + Hydroxylamine <=> Ammonia + beta-L-Aspartylhydroxamate (R01485, EC 2.3.2.7)

Cross-references
- PubChem: 6017
- ChEBI: 52794
- PDB-CCD: SD4[PDBj]
- NIKKAJI: J372.799H
